steviol glucoside biosynthesis (rebaudioside A biosynthesis) (MetaCyc pathway; reactions matched in BKMS-react)

-  (EC 2.4.1): UDP-alpha-D-glucose + steviol = steviolmonoside + UDP + H+
   note: natural substrates
   ids: MetaCyc RXN-13511
-  (EC 2.4.1): UDP-alpha-D-glucose + steviolmonoside = rubusoside + UDP
   note: natural substrates
   ids: MetaCyc RXN-13512
-  (EC 2.4.1): UDP-alpha-D-glucose + steviolmonoside = steviolbioside + UDP + H+
   note: natural substrates
   ids: MetaCyc RXN-13513
-  (EC 2.4.1): UDP-alpha-D-glucose + steviolbioside = stevioside + UDP
   note: natural substrates
   ids: MetaCyc RXN-13514
-  (EC 2.4.1): UDP-alpha-D-glucose + rubusoside = stevioside + UDP + H+
   note: natural substrates
   ids: MetaCyc RXN-13515
-  (EC 2.4.1): UDP-alpha-D-glucose + steviolbioside = rebaudioside B + UDP + H+
   note: natural substrates
   ids: MetaCyc RXN-13516
-  (EC 2.4.1): UDP-alpha-D-glucose + stevioside = rebaudioside A + UDP + H+
   note: natural substrates
   ids: MetaCyc RXN-13517
-  (EC 2.4.1): UDP-alpha-D-glucose + rebaudioside B = rebaudioside A + UDP
   note: natural substrates
   ids: MetaCyc RXN-13518
-  (EC 2.4.1): UDP-alpha-D-glucose + steviol = UDP + 19-O-beta-glucopyranosyl-steviol
   note: natural substrates
   ids: MetaCyc RXN-13520
-  (EC 2.4.1): UDP-alpha-D-glucose + 19-O-beta-glucopyranosyl-steviol = rubusoside + UDP + H+
   note: natural substrates
   ids: MetaCyc RXN-13521
Gene names in square brackets are Swiss-Prot proteins with that EC number.